TFRC (Homo sapiens): relations recorded in PhosphoSitePlus

TFRC has its phosphorylation controlled by FGFR2 [PMID 15592455, 15951569, 16464493, 16497976, 16946300, 17016520 and 32 more]; PRKCA [PMID 3013873, 3119581, 3129437, 18669648, 21712546, 22617229 and 3 more]; SRC [PMID 15592455, 15951569, 16464493, 16497976, 16946300, 17016520 and 32 more].